Compound: Holyrine A
KEGG compound C21127

## Properties
* Formula: C26H24N4O3
* Exact mass: 440.1848
* Mol weight: 440.49

## Reactions
* K-252c + dTDP-L-ristosamine <=> Holyrine A + dTDP (R11122, EC 2.4.-.-)
* Holyrine A <=> O-Demethyl-N-demethyl-staurosporine (R11123)

## Pathways
* Staurosporine biosynthesis (map00404)
* Metabolic pathways (map01100)
* Biosynthesis of secondary metabolites (map01110)

## Modules
* Staurosporine biosynthesis, tryptophan => staurosporine (M00805)

## Cross-references
* PubChem: 312642096
* ChEBI: 176941
